Left side:
- (2E)-hexadecenoyl-CoA [(E)-hexadec-2-enoyl-CoA(4−)]: CHEBI:61526; formula C37H60N7O17P3S, charge -4; SMILES CCCCCCCCCCCCC/C=C/C(=O)SCCNC(=O)CCNC(=O)[C@H](O)C(C)(C)COP(=O)([O-])OP(=O)([O-])OC[C@H]1O[C@@H](n2cnc3c(N)ncnc32)[C@H](O)[C@@H]1OP(=O)([O-])[O-]
- NADPH [NADPH(4−)]: CHEBI:57783; formula C21H26N7O17P3, charge -4; SMILES NC(=O)C1=CN([C@@H]2O[C@H](COP(=O)([O-])OP(=O)([O-])OC[C@H]3O[C@@H](n4cnc5c(N)ncnc54)[C@H](OP(=O)([O-])[O-])[C@@H]3O)[C@@H](O)[C@H]2O)C=CC1
- H(+) [hydron]: CHEBI:15378; formula H, charge 1; SMILES [H+]
Right side:
- hexadecanoyl-CoA [palmitoyl-CoA(4−)]: CHEBI:57379; formula C37H62N7O17P3S, charge -4; SMILES CCCCCCCCCCCCCCCC(=O)SCCNC(=O)CCNC(=O)[C@H](O)C(C)(C)COP(=O)([O-])OP(=O)([O-])OC[C@H]1O[C@@H](n2cnc3c(N)ncnc32)[C@H](O)[C@@H]1OP(=O)([O-])[O-]
- NADP(+) [NADP(3−)]: CHEBI:58349; formula C21H25N7O17P3, charge -3; SMILES NC(=O)c1ccc[n+]([C@@H]2O[C@H](COP(=O)([O-])OP(=O)([O-])OC[C@H]3O[C@@H](n4cnc5c(N)ncnc54)[C@H](OP(=O)([O-])[O-])[C@@H]3O)[C@@H](O)[C@H]2O)c1
Reaction SMILES (left to right): CCCCCCCCCCCCC/C=C/C(=O)SCCNC(=O)CCNC(=O)[C@H](O)C(C)(C)COP(=O)([O-])OP(=O)([O-])OC[C@H]1O[C@@H](N2C=NC3=C2N=CN=C3N)[C@H](O)[C@@H]1OP(=O)([O-])[O-].NC(=O)C1=CN([C@@H]2O[C@H](COP(=O)([O-])OP(=O)([O-])OC[C@H]3O[C@@H](N4C=NC5=C4N=CN=C5N)[C@H](OP(=O)([O-])[O-])[C@@H]3O)[C@@H](O)[C@H]2O)C=CC1.[H+]>>CCCCCCCCCCCCCCCC(=O)SCCNC(=O)CCNC(=O)[C@H](O)C(C)(C)COP(=O)([O-])OP(=O)([O-])OC[C@H]1O[C@@H](N2C=NC3=C2N=CN=C3N)[C@H](O)[C@@H]1OP(=O)([O-])[O-].NC(=O)C1=CC=C[N+]([C@@H]2O[C@H](COP(=O)([O-])OP(=O)([O-])OC[C@H]3O[C@@H](N4C=NC5=C4N=CN=C5N)[C@H](OP(=O)([O-])[O-])[C@@H]3O)[C@@H](O)[C@H]2O)=C1
Status: approved, chemically balanced.

Enzymes curated in Swiss-Prot (4 proteins, 4 organisms):
- Homo sapiens (Human): TECR, Very-long-chain enoyl-CoA reductase (Q9NZ01; physiological direction left-to-right; experimental; PMID:24220030, PMID:25049234)
- Bos taurus (Bovine): TECR, Very-long-chain enoyl-CoA reductase (Q3ZCD7; physiological direction left-to-right; by similarity)
- Mus musculus (Mouse): Tecr, Very-long-chain enoyl-CoA reductase (Q9CY27; physiological direction left-to-right; by similarity)
- Rattus norvegicus (Rat): Tecr, Very-long-chain enoyl-CoA reductase (Q64232; physiological direction left-to-right; by similarity)

Literature: PMID:24220030, PMID:18479707, PMID:22633490

These participants make up RHEA:36143: (2E)-hexadecenoyl-CoA + NADPH + H(+) = hexadecanoyl-CoA + NADP(+)
Gene Ontology function: GO:0019166 trans-2-enoyl-CoA reductase (NADPH) activity
Specific form of: a long-chain (2E)-enoyl-CoA + NADPH + H(+) = a long-chain 2,3-saturated fatty acyl-CoA + NADP(+) (RHEA:87663)
